MAM and LDL-receptor class A domain-containing protein 1 (gene MALRD1, UniProt Q5VYJ5, HMDBP12680)

Organism: Homo sapiens
Specific function: Enhances production and/or transport of FGF19 and thus has a role in regulation of bile acid synthesis.
Domains: MAM (PF00629), EGF (PF00008), Ldl_recept_a (PF00057)

Associated metabolites
Bile acid

Gene Ontology
Biological process: negative regulation of bile acid biosynthetic process; cholesterol homeostasis
Cellular component: integral to membrane; Golgi apparatus; cytoplasmic vesicle membrane

References
PMID 15164054, PMID 23747249